MNXR197557: RXN0-5120.c

Reaction: UDP (MNXM1102128) + glucosyl-(heptosyl)2-Kdo2-lipid A (MNXM1371609) + H(+) (MNXM1) = heptosyl-heptosyl-kdo2-lipidA (MNXM1363946) + UDP-alpha-D-glucose (MNXM1364019)
Mass and charge balanced.
Compounds:
- UDP (MNXM1102128; chebi:58223), C9H11N2O12P2, charge -3, SMILES O=C1C=CN([C@@H]2O[C@H](COP(=O)([O-])OP(=O)([O-])[O-])[C@@H](O)[C@H]2O)C(=O)N1
- glucosyl-(heptosyl)2-Kdo2-lipid A (MNXM1371609; seedM:cpd26538), C130H230N2O56P2, charge -6, SMILES CCCCCCCCCCCCCC(=O)O[C@H](CCCCCCCCCCC)CC(=O)O[C@@H]1[C@@H](NC(=O)C[C@@H](CCCCCCCCCCC)OC(=O)CCCCCCCCCCC)[C@H](OC[C@H]2O[C@H](OP(=O)([O-])[O-])[C@H](NC(=O)C[C@H](O)CCCCCCCCCCC)[C@@H](OC(=O)C[C@H](O)CCCCCCCCCCC)[C@@H]2O)O[C@H](CO[C@]2(C(=O)[O-])C[C@@H](O[C@]3(C(=O)[O-])C[C@@H](O)[C@@H](O)[C@@H]([C@H](O)CO)O3)[C@@H](O[C@H]3O[C@H]([C@@H](O)CO)[C@@H](O)[C@H](O[C@@H]4O[C@H]([C@H](O)CO)[C@@H](O)[C@H](O[C@H]5O[C@H](CO)[C@@H](O)[C@H](O)[C@H]5O)[C@@H]4O)[C@@H]3O)[C@@H]([C@H](O)CO)O2)[C@H]1OP(=O)([O-])[O-]
- H(+) (MNXM1; mnx:PROTON), H, charge 1, SMILES [H+]
- heptosyl-heptosyl-kdo2-lipidA (MNXM1363946; seedM:cpd15484), C124H220N2O51P2, charge -6, SMILES CCCCCCCCCCCCCC(=O)O[C@H](CCCCCCCCCCC)CC(=O)O[C@@H]1[C@@H](NC(=O)C[C@@H](CCCCCCCCCCC)OC(=O)CCCCCCCCCCC)[C@H](OC[C@H]2O[C@H](OP(=O)([O-])[O-])[C@H](NC(=O)C[C@H](O)CCCCCCCCCCC)[C@@H](OC(=O)C[C@H](O)CCCCCCCCCCC)[C@@H]2O)O[C@H](CO[C@]2(C(=O)[O-])C[C@@H](O[C@]3(C(=O)[O-])C[C@@H](O)[C@@H](O)[C@@H]([C@H](O)CO)O3)[C@@H](O[C@H]3O[C@H]([C@@H](O)CO)[C@@H](O)[C@H](O[C@@H]4O[C@H]([C@H](O)CO)[C@@H](O)[C@H](O)[C@@H]4O)[C@@H]3O)[C@@H]([C@H](O)CO)O2)[C@H]1OP(=O)([O-])[O-]
- UDP-alpha-D-glucose (MNXM1364019; chebi:58885), C15H22N2O17P2, charge -2, SMILES O=C1C=CN([C@@H]2O[C@H](COP(=O)([O-])OP(=O)([O-])O[C@H]3O[C@H](CO)[C@@H](O)[C@H](O)[C@H]3O)[C@@H](O)[C@H]2O)C(=O)N1
EC numbers: 2.4.1.58 (lipopolysaccharide glucosyltransferase I)

The same reaction in each source database:
- ModelSEED rxn26102 (RXN0-5120.c): heptosyl-heptosyl-kdo2-lipidA + UDP-GLUCOSE = UDP + glucosyl-(heptosyl)2-Kdo2-lipid A
- ModelSEED rxn26104 (RXN0-5120.p): heptosyl-heptosyl-kdo2-lipidA + UDP-GLUCOSE = UDP + glucosyl-(heptosyl)2-Kdo2-lipid A
- ModelSEED rxn37435 (RXN0-5120.c.metaexp.CPD-12575): UDP-glucose + heptosyl-heptosyl-kdo2-lipidA = UDP + glucosyl-(heptosyl)2-Kdo2-lipid A
- ModelSEED rxn37436 (RXN0-5120.p.metaexp.CPD-12575): UDP-glucose + heptosyl-heptosyl-kdo2-lipidA = UDP + glucosyl-(heptosyl)2-Kdo2-lipid A
